MNXR133594: phosphoinositide 5-phosphatase

Reaction: Inositol 1,2,4,5-tetrakisphosphate (MNXM167997) + H2O (WATER) = Inositol 1,2,4-trisphosphate (MNXM167999) + phosphate (MNXM9)
Not balanced or not checked.
Compounds:
- Inositol 1,2,4,5-tetrakisphosphate (MNXM167997; sabiorkM:23065)
- H2O (WATER; mnx:WATER), H2O, charge 0, SMILES [H]O[H]
- Inositol 1,2,4-trisphosphate (MNXM167999; sabiorkM:23067)
- phosphate (MNXM9; chebi:43474), HO4P, charge -2, SMILES [H]OP(=O)([O-])[O-]
EC numbers: 3.1.3.36 (phosphoinositide 5-phosphatase)

The same reaction in each source database:
- SABIO-RK 7972: H2O + Inositol 1,2,4,5-tetrakisphosphate = Phosphate + Inositol 1,2,4-trisphosphate
